Secologanate (cpd01344) in ModelSEED biochemistry

formula C16H21O10, charge -1, mass 373.0; SMILES C=C[C@H]1[C@H](O[C@@H]2O[C@H](CO)[C@@H](O)[C@H](O)[C@H]2O)OC=C(C(=O)[O-])[C@H]1CC=O; InChIKey PUEUIRDVQIKCCG-ZASXJUAOSA-M

Synonyms: secologanic acid

KEGG C01957; MetaCyc SECOLOGANATE

Formed in:
- NADPH + O2 + H+ + Loganate => 2 H2O + NADP + Secologanate (rxn04066, EC 1.3.3.9)
Consumed in:
- S-Adenosyl-L-methionine + Secologanate <=> S-Adenosyl-homocysteine + Secologanin (rxn04067, EC 2.1.1.50)
- Tryptamine + Secologanate => H2O + (3alphaS,21S)-strictosidinate (rxn47563)